Reaction catalysed:
- a 3-demethylubiquinol + S-adenosyl-L-methionine = a ubiquinol + S-adenosyl-L-homocysteine + H(+)
Rhea reactions: 3-demethylubiquinol-9 + S-adenosyl-L-methionine = ubiquinol-9 + S-adenosyl-L-homocysteine + H(+) (RHEA:17049); 3-demethylubiquinol-8 + S-adenosyl-L-methionine = ubiquinol-8 + S-adenosyl-L-homocysteine + H(+) (RHEA:28679); a 3-demethylubiquinol + S-adenosyl-L-methionine = a ubiquinol + S-adenosyl-L-homocysteine + H(+) (RHEA:44380); 3-demethylubiquinol-6 + S-adenosyl-L-methionine = ubiquinol-6 + S-adenosyl-L-homocysteine + H(+) (RHEA:44400); 3-demethylubiquinol-7 + S-adenosyl-L-methionine = ubiquinol-7 + S-adenosyl-L-homocysteine + H(+) (RHEA:44404); 3-demethylubiquinol-10 + S-adenosyl-L-methionine = ubiquinol-10 + S-adenosyl-L-homocysteine + H(+) (RHEA:44412)
Cofactors recorded on its proteins: Mg(2+) (9)
Pathways recorded on its proteins:
- Cofactor biosynthesis; ubiquinone biosynthesis (253)

Swiss-Prot proteins (253 in 253 organisms):
- Acinetobacter baumannii (strain AB0057): ubiG (B7IBN2)
- Acinetobacter baumannii (strain AB307-0294): ubiG (B7H2Y9)
- Acinetobacter baumannii (strain ACICU): ubiG (B2I023)
- Acinetobacter baumannii (strain AYE): ubiG (B0V5X4)
- Acinetobacter baumannii (strain SDF): ubiG (B0VMN8)
- Acinetobacter baylyi (strain ATCC 33305 / BD413 / ADP1): ubiG (Q6FFY1)
- Actinobacillus pleuropneumoniae serotype 5b (strain L20): ubiG (A3MZ07)
- Actinobacillus pleuropneumoniae serotype 7 (strain AP76): ubiG (B3H0C8)
- Aeromonas salmonicida (strain A449): ubiG (A4SM99)
- Agrobacterium fabrum (strain C58 / ATCC 33970) (Agrobacterium tumefaciens (strain C58)): ubiG (Q8UA66)
- Albidiferax ferrireducens (strain ATCC BAA-621 / DSM 15236 / T118) (Rhodoferax ferrireducens): ubiG (Q21UL3)
- Aliivibrio fischeri (strain ATCC 700601 / ES114) (Vibrio fischeri): ubiG (Q5E5J8)
- Aliivibrio fischeri (strain MJ11) (Vibrio fischeri): ubiG (B5FDT8)
- Alkalilimnicola ehrlichii (strain ATCC BAA-1101 / DSM 17681 / MLHE-1): ubiG (Q0AA73)
- Arabidopsis thaliana (Mouse-ear cress): COQ3 (O49354)
- Aromatoleum aromaticum (strain DSM 19018 / LMG 30748 / EbN1) (Azoarcus sp. (strain EbN1)): ubiG (Q5P7U3)
- Azoarcus olearius: ubiG (A1K8Q1)
- Azorhizobium caulinodans (strain ATCC 43989 / DSM 5975 / JCM 20966 / LMG 6465 / NBRC 14845 / NCIMB 13405 / ORS 571): ubiG (A8HVC4)
- Azotobacter vinelandii (strain DJ / ATCC BAA-1303): ubiG (C1DRQ3)
- Bartonella bacilliformis (strain ATCC 35685 / KC583 / Herrer 020/F12,63): ubiG (A1URT5)
- Bartonella henselae (strain ATCC 49882 / DSM 28221 / CCUG 30454 / Houston 1) (Rochalimaea henselae): ubiG (Q6G5K3)
- Bartonella quintana (strain Toulouse) (Rochalimaea quintana): ubiG (Q6G0I1)
- Bartonella tribocorum (strain DSM 28219 / CCUG 45778 / CIP 105476 / IBS 506): ubiG (A9IQF4)
- Bordetella avium (strain 197N): ubiG (Q2L2T5)
- Bordetella bronchiseptica (strain ATCC BAA-588 / NCTC 13252 / RB50) (Alcaligenes bronchisepticus): ubiG (Q7WGT9)
- Bordetella parapertussis (strain 12822 / ATCC BAA-587 / NCTC 13253): ubiG (Q7W5Z6)
- Bordetella pertussis (strain Tohama I / ATCC BAA-589 / NCTC 13251): ubiG (Q7VZG7)
- Bos taurus (Bovine): COQ3 (Q3T131)
- Bradyrhizobium diazoefficiens (strain JCM 10833 / BCRC 13528 / IAM 13628 / NBRC 14792 / USDA 110): ubiG (Q89XU2)
- Bradyrhizobium sp. (strain ORS 278): ubiG (A4YKT6)
- Brucella abortus (strain 2308): ubiG (Q2YLN5)
- Brucella abortus (strain S19): ubiG (B2S828)
- Brucella anthropi (strain ATCC 49188 / DSM 6882 / CCUG 24695 / JCM 21032 / LMG 3331 / NBRC 15819 / NCTC 12168 / Alc 37) (Ochrobactrum anthropi): ubiG (A6WXQ0)
- Brucella canis (strain ATCC 23365 / NCTC 10854 / RM-666): ubiG (A9M8K8)
- Brucella melitensis biotype 1 (strain ATCC 23456 / CCUG 17765 / NCTC 10094 / 16M): ubiG (Q8YJ98)
- Brucella melitensis biotype 2 (strain ATCC 23457): ubiG (C0RFB8)
- Brucella ovis (strain ATCC 25840 / 63/290 / NCTC 10512): ubiG (A5VSK3)
- Brucella suis (strain ATCC 23445 / NCTC 10510): ubiG (B0CIC6)
- Brucella suis biovar 1 (strain 1330): ubiG (Q8FYK0)
- Burkholderia ambifaria (strain ATCC BAA-244 / DSM 16087 / CCUG 44356 / LMG 19182 / AMMD) (Burkholderia cepacia (strain AMMD)): ubiG (Q0BHA0)
- Burkholderia ambifaria (strain MC40-6): ubiG (B1YV26)
- Burkholderia cenocepacia (strain ATCC BAA-245 / DSM 16553 / LMG 16656 / NCTC 13227 / J2315 / CF5610) (Burkholderia cepacia (strain J2315)): ubiG (B4EB49)
- Burkholderia cenocepacia (strain HI2424): ubiG (A0K5L4)
- Burkholderia lata (strain ATCC 17760 / DSM 23089 / LMG 22485 / NCIMB 9086 / R18194 / 383): ubiG (Q39IG8)
- Burkholderia mallei (strain ATCC 23344): ubiG (Q62M18)
- Burkholderia multivorans (strain ATCC 17616 / 249): ubiG (A9ADW3)
- Burkholderia orbicola (strain AU 1054): ubiG (Q1BY35)
- Burkholderia orbicola (strain MC0-3): ubiG (B1JXR2)
- Burkholderia pseudomallei (strain 1710b): ubiG (Q3JPX1)
- Burkholderia pseudomallei (strain K96243): ubiG (Q63RZ8)
- Burkholderia thailandensis (strain ATCC 700388 / DSM 13276 / CCUG 48851 / CIP 106301 / E264): ubiG (Q2SY32)
- Burkholderia vietnamiensis (strain G4 / LMG 22486) (Burkholderia cepacia (strain R1808)): ubiG (A4JCG7)
- Candida albicans (Yeast): COQ3 (O93995)
- Caulobacter sp. (strain K31): ubiG (B0SW81)
- Caulobacter vibrioides (strain ATCC 19089 / CIP 103742 / CB 15) (Caulobacter crescentus): ubiG (Q9A9X1)
- Caulobacter vibrioides (strain NA1000 / CB15N) (Caulobacter crescentus): ubiG (B8H209)
- Cereibacter sphaeroides (strain ATCC 17023 / DSM 158 / JCM 6121 / CCUG 31486 / LMG 2827 / NBRC 12203 / NCIMB 8253 / ATH 2.4.1.) (Rhodobacter sphaeroides): ubiG (Q3IYM5)
- Cereibacter sphaeroides (strain ATCC 17025 / ATH 2.4.3) (Rhodobacter sphaeroides): ubiG (A4WW91)
- Cereibacter sphaeroides (strain ATCC 17029 / ATH 2.4.9) (Rhodobacter sphaeroides): ubiG (A3PNM3)
- Cereibacter sphaeroides (strain KD131 / KCTC 12085) (Rhodobacter sphaeroides): ubiG (B9KPP7)
- Chelativorans sp. (strain BNC1): ubiG (Q11E01)
- Chromobacterium violaceum (strain ATCC 12472 / DSM 30191 / JCM 1249 / CCUG 213 / NBRC 12614 / NCIMB 9131 / NCTC 9757 / MK): ubiG (Q7NZ91)
- Citrobacter koseri (strain ATCC BAA-895 / CDC 4225-83 / SGSC4696): ubiG (A8ADY5)
- Colwellia psychrerythraea (strain 34H / ATCC BAA-681) (Vibrio psychroerythus): ubiG (Q482G8)
- Coxiella burnetii (strain CbuG_Q212) (Coxiella burnetii (strain Q212)): ubiG (B6J1W2)
- Coxiella burnetii (strain CbuK_Q154) (Coxiella burnetii (strain Q154)): ubiG (B6J5Y2)
- Coxiella burnetii (strain Dugway 5J108-111): ubiG (A9KGL7)
- Coxiella burnetii (strain RSA 331 / Henzerling II): ubiG (A9NBI0)
- Coxiella burnetii (strain RSA 493 / Nine Mile phase I): ubiG (Q820B5)
- Cronobacter sakazakii (strain ATCC BAA-894) (Enterobacter sakazakii): ubiG (A7MPA9)
- Cupriavidus pinatubonensis (strain JMP 134 / LMG 1197) (Cupriavidus necator (strain JMP 134)): ubiG (Q46Y42)
- Dechloromonas aromatica (strain RCB): ubiG (Q47GP8)
- Dictyostelium discoideum (Social amoeba): coq3 (Q54XD0)
- Dinoroseobacter shibae (strain DSM 16493 / NCIMB 14021 / DFL 12): ubiG (A8LQ43)
- Enterobacter sp. (strain 638): ubiG (A4WCN5)
- Erwinia tasmaniensis (strain DSM 17950 / CFBP 7177 / CIP 109463 / NCPPB 4357 / Et1/99): ubiG (B2VIL6)
- Escherichia coli (strain 55989 / EAEC): ubiG (B7LAP9)
- Escherichia coli (strain ATCC 8739 / DSM 1576 / NBRC 3972 / NCIMB 8545 / WDCM 00012 / Crooks): ubiG (B1IXV6)
- Escherichia coli (strain K12 / DH10B): ubiG (B1X8C6)
- Escherichia coli (strain K12 / MC4100 / BW2952): ubiG (C4ZU73)
- Escherichia coli (strain K12): ubiG (P17993)
- Escherichia coli (strain SE11): ubiG (B6I7I7)
- Escherichia coli (strain SMS-3-5 / SECEC): ubiG (B1LLI3)
- Escherichia coli (strain UTI89 / UPEC): ubiG (Q1R9I4)
- Escherichia coli O127:H6 (strain E2348/69 / EPEC): ubiG (B7UFP4)
- Escherichia coli O139:H28 (strain E24377A / ETEC): ubiG (A7ZP50)
- Escherichia coli O157:H7: ubiG (Q8XE29)
- Escherichia coli O157:H7 (strain EC4115 / EHEC): ubiG (B5YX17)
- Escherichia coli O17:K52:H18 (strain UMN026 / ExPEC): ubiG (B7N5J4)
- Escherichia coli O45:K1 (strain S88 / ExPEC): ubiG (B7MFZ8)
- Escherichia coli O6:H1 (strain CFT073 / ATCC 700928 / UPEC): ubiG (Q8FFP0)
- Escherichia coli O6:K15:H31 (strain 536 / UPEC): ubiG (Q0TFL0)
- Escherichia coli O7:K1 (strain IAI39 / ExPEC): ubiG (B7NN47)
- Escherichia coli O8 (strain IAI1): ubiG (B7M5R7)
- Escherichia coli O81 (strain ED1a): ubiG (B7MXR3)
- Escherichia coli O9:H4 (strain HS): ubiG (A8A296)
- Escherichia fergusonii (strain ATCC 35469 / DSM 13698 / CCUG 18766 / IAM 14443 / JCM 21226 / LMG 7866 / NBRC 102419 / NCTC 12128 / CDC 0568-73): ubiG (B7LM95)
- Glaesserella parasuis serovar 5 (strain SH0165) (Haemophilus parasuis): ubiG (B8F4B1)
- Haemophilus ducreyi (strain 35000HP / ATCC 700724): ubiG (Q7VKW2)
- Hahella chejuensis (strain KCTC 2396): ubiG (Q2SE61)
- Histophilus somni (strain 129Pt) (Haemophilus somnus): ubiG (Q0I3Y4)
- Histophilus somni (strain 2336) (Haemophilus somnus): ubiG (B0UUV6)
- Homo sapiens (Human): COQ3 (Q9NZJ6)
- Hydrogenovibrio crunogenus (strain DSM 25203 / XCL-2) (Thiomicrospira crunogena): ubiG (Q31GD8)
- Idiomarina loihiensis (strain ATCC BAA-735 / DSM 15497 / L2-TR): ubiG (Q5QZ53)
- Jannaschia sp. (strain CCS1): ubiG (Q28VP7)
- Klebsiella pneumoniae subsp. pneumoniae (strain ATCC 700721 / MGH 78578): ubiG (A6TBT7)
- Klebsiella variicola (strain 342) (Klebsiella pneumoniae): ubiG (B5XNZ3)
- Leptothrix cholodnii (strain ATCC 51168 / LMG 8142 / SP-6) (Leptothrix discophora (strain SP-6)): ubiG (B1Y2L3)
- Maricaulis maris (strain MCS10) (Caulobacter maris): ubiG (Q0AME1)
- Marinobacter nauticus (strain ATCC 700491 / DSM 11845 / VT8) (Marinobacter aquaeolei): ubiG (A1U3K1)
- Mesorhizobium japonicum (strain LMG 29417 / CECT 9101 / MAFF 303099) (Mesorhizobium loti (strain MAFF 303099)): ubiG (Q98G87)
- Methylobacterium nodulans (strain LMG 21967 / CNCM I-2342 / ORS 2060): ubiG (B8IUB0)
- Methylobacterium sp. (strain 4-46): ubiG (B0UAV0)
- Methylocella silvestris (strain DSM 15510 / CIP 108128 / LMG 27833 / NCIMB 13906 / BL2): ubiG (B8EI29)
- Methylococcus capsulatus (strain ATCC 33009 / NCIMB 11132 / Bath): ubiG (Q609G2)
- Mus musculus (Mouse): Coq3 (Q8BMS4)
- Neisseria meningitidis serogroup A / serotype 4A (strain DSM 15465 / Z2491): ubiG (Q9JWE6)
- Neisseria meningitidis serogroup B (strain ATCC BAA-335 / MC58): ubiG (Q9JXI7)
- Neisseria meningitidis serogroup C (strain 053442): ubiG (A9M0C4)
- Nitrobacter winogradskyi (strain ATCC 25391 / DSM 10237 / CIP 104748 / NCIMB 11846 / Nb-255): ubiG (Q3SVP3)
- Nitrosococcus oceani (strain ATCC 19707 / BCRC 17464 / JCM 30415 / NCIMB 11848 / C-107): ubiG (Q3J8U2)
- Nitrosomonas europaea (strain ATCC 19718 / CIP 103999 / KCTC 2705 / NBRC 14298): ubiG (Q81ZZ2)
- Nitrosospira multiformis (strain ATCC 25196 / NCIMB 11849 / C 71): ubiG (Q2Y6Z3)
- Paraburkholderia phymatum (strain DSM 17167 / CIP 108236 / LMG 21445 / STM815) (Burkholderia phymatum): ubiG (B2JEZ6)
- Paraburkholderia phytofirmans (strain DSM 17436 / LMG 22146 / PsJN) (Burkholderia phytofirmans): ubiG (B2T641)
- Paraburkholderia xenovorans (strain LB400): ubiG (Q13VB4)
- Paracidovorax citrulli (strain AAC00-1) (Acidovorax citrulli): ubiG (A1TSA0)
- Paramagnetospirillum magneticum (strain ATCC 700264 / AMB-1) (Magnetospirillum magneticum): ubiG (Q2W6W0)
- Parvibaculum lavamentivorans (strain DS-1 / DSM 13023 / NCIMB 13966): ubiG (A7HTX8)
- Pasteurella multocida (strain Pm70): ubiG (Q9CMI6)
- Pectobacterium atrosepticum (strain SCRI 1043 / ATCC BAA-672) (Erwinia carotovora subsp. atroseptica): ubiG (Q6D7X5)
- Pectobacterium carotovorum subsp. carotovorum (strain PC1): ubiG (C6DBN5)
- Pelagibacter ubique (strain HTCC1062): ubiG (Q4FNA2)
- Photobacterium profundum (strain SS9): ubiG (Q6LPD7)
- Photorhabdus laumondii subsp. laumondii (strain DSM 15139 / CIP 105565 / TT01) (Photorhabdus luminescens subsp. laumondii): ubiG (Q7N2M5)
- Proteus mirabilis (strain HI4320): ubiG (B4EZ30)
- Pseudoalteromonas translucida (strain TAC 125): ubiG (Q3ILA5)
- Pseudomonas aeruginosa (strain ATCC 15692 / DSM 22644 / CIP 104116 / JCM 14847 / LMG 12228 / 1C / PRS 101 / PAO1): ubiG (Q9HZ63)
- Pseudomonas aeruginosa (strain LESB58): ubiG (B7V9J5)
- Pseudomonas aeruginosa (strain UCBPP-PA14): ubiG (Q02PX7)
- Pseudomonas entomophila (strain DSM 28517 / CCUG 61470 / CECT 7985 / L48): ubiG (Q1IDA6)
- Pseudomonas fluorescens (strain ATCC BAA-477 / NRRL B-23932 / Pf-5): ubiG (Q4K8M4)
- Pseudomonas fluorescens (strain Pf0-1): ubiG (Q3K8T6)
- Pseudomonas fluorescens (strain SBW25): ubiG (C3K6J1)
- Pseudomonas paraeruginosa (strain DSM 24068 / PA7) (Pseudomonas aeruginosa (strain PA7)): ubiG (A6V2Q4)
- Pseudomonas putida (strain ATCC 47054 / DSM 6125 / CFBP 8728 / NCIMB 11950 / KT2440): ubiG (Q88M10)
- Pseudomonas putida (strain ATCC 700007 / DSM 6899 / JCM 31910 / BCRC 17059 / LMG 24140 / F1): ubiG (A5W7G3)
- Pseudomonas putida (strain GB-1): ubiG (B0KTX4)
- Pseudomonas putida (strain W619): ubiG (B1J5G4)
- Pseudomonas savastanoi pv. phaseolicola (strain 1448A / Race 6) (Pseudomonas syringae pv. phaseolicola (strain 1448A / Race 6)): ubiG (Q48FM4)
- Pseudomonas syringae pv. syringae (strain B728a): ubiG (Q4ZQ90)
- Pseudomonas syringae pv. tomato (strain ATCC BAA-871 / DC3000): ubiG (Q885T9)
- Psychrobacter arcticus (strain DSM 17307 / VKM B-2377 / 273-4): ubiG (Q4FVG3)
- Psychrobacter cryohalolentis (strain ATCC BAA-1226 / DSM 17306 / VKM B-2378 / K5): ubiG (Q1QEI9)
- Ralstonia nicotianae (strain ATCC BAA-1114 / GMI1000) (Ralstonia solanacearum): ubiG (Q8Y0Z5)
- Rattus norvegicus (Rat): Coq3 (Q63159)
- Rhizobium etli (strain ATCC 51251 / DSM 11541 / JCM 21823 / NBRC 15573 / CFN 42): ubiG (Q2K3S8)
- Rhizobium etli (strain CIAT 652): ubiG (B3PP83)
- Rhizobium johnstonii (strain DSM 114642 / LMG 32736 / 3841) (Rhizobium leguminosarum bv. viciae): ubiG (Q1MBA9)
- Rhizobium leguminosarum bv. trifolii (strain WSM2304): ubiG (B5ZRR7)
- Rhizobium meliloti (strain 1021) (Ensifer meliloti) (Sinorhizobium meliloti): ubiG (Q92MK1)
- Rhizobium rhizogenes (strain K84 / ATCC BAA-868) (Agrobacterium radiobacter): ubiG (B9JB78)
- Rhodopseudomonas palustris (strain ATCC BAA-98 / CGA009): ubiG (Q6NC69)
- Rhodopseudomonas palustris (strain BisA53): ubiG (Q07VB6)
- Rhodopseudomonas palustris (strain BisB18): ubiG (Q21BZ6)
- Rhodopseudomonas palustris (strain BisB5): ubiG (Q13EZ9)
- Rhodopseudomonas palustris (strain HaA2): ubiG (Q2J419)
- Rhodopseudomonas palustris (strain TIE-1): ubiG (B3QCF3)
- Rhodospirillum rubrum (strain ATCC 11170 / ATH 1.1.1 / DSM 467 / LMG 4362 / NCIMB 8255 / S1): ubiG (Q2RWE9)
- Rickettsia akari (strain Hartford): ubiG (A8GPB1)
- Rickettsia bellii (strain OSU 85-389): ubiG (A8GX11)
- Rickettsia bellii (strain RML369-C): ubiG (Q1RJC7)
- Rickettsia canadensis (strain McKiel): ubiG (A8EY40)
- Rickettsia conorii (strain ATCC VR-613 / Malish 7): ubiG (Q92H07)
- Rickettsia felis (strain ATCC VR-1525 / URRWXCal2) (Rickettsia azadi): ubiG (Q4UME7)
- Rickettsia prowazekii (strain Madrid E): ubiG (Q9ZCT9)
- Rickettsia typhi (strain ATCC VR-144 / Wilmington): ubiG (Q68WB5)
- Roseobacter denitrificans (strain ATCC 33942 / OCh 114) (Erythrobacter sp. (strain OCh 114)) (Roseobacter denitrificans): ubiG (Q16D32)
- Ruegeria pomeroyi (strain ATCC 700808 / DSM 15171 / DSS-3) (Silicibacter pomeroyi): ubiG (Q5LWM6)
- Ruegeria sp. (strain TM1040) (Silicibacter sp.): ubiG (Q1GCH8)
- Saccharomyces cerevisiae (strain ATCC 204508 / S288c) (Baker's yeast): COQ3 (P27680)
- Saccharophagus degradans (strain 2-40 / ATCC 43961 / DSM 17024): ubiG (Q21IR9)
- Salmonella agona (strain SL483): ubiG (B5EYW1)
- Salmonella arizonae (strain ATCC BAA-731 / CDC346-86 / RSK2980): ubiG (A9MJY3)
- Salmonella choleraesuis (strain SC-B67): ubiG (Q57M77)
- Salmonella dublin (strain CT_02021853): ubiG (B5FNR7)
- Salmonella enteritidis PT4 (strain P125109): ubiG (B5R249)
- Salmonella gallinarum (strain 287/91 / NCTC 13346): ubiG (B5RCA1)
- Salmonella heidelberg (strain SL476): ubiG (B4TBE3)
- Salmonella newport (strain SL254): ubiG (B4SYU8)
- Salmonella paratyphi A (strain AKU_12601): ubiG (B5BCS0)
- Salmonella paratyphi A (strain ATCC 9150 / SARB42): ubiG (Q5PCY1)
- Salmonella paratyphi C (strain RKS4594): ubiG (C0Q093)
- Salmonella schwarzengrund (strain CVM19633): ubiG (B4TPG0)
- Salmonella typhi: ubiG (Q8Z560)
- Salmonella typhimurium (strain LT2 / SGSC1412 / ATCC 700720): ubiG (P37431)
- Schizosaccharomyces pombe (strain 972 / ATCC 24843) (Fission yeast): coq3 (O74421)
- Serratia proteamaculans (strain 568): ubiG (A8GGX8)
- Shewanella amazonensis (strain ATCC BAA-1098 / SB2B): ubiG (A1S6C9)
- Shewanella baltica (strain OS155 / ATCC BAA-1091): ubiG (A3D499)
- Shewanella baltica (strain OS185): ubiG (A6WNN7)
- Shewanella baltica (strain OS195): ubiG (A9L2Y4)
- Shewanella baltica (strain OS223): ubiG (B8EA88)
- Shewanella halifaxensis (strain HAW-EB4): ubiG (B0TT38)
- Shewanella oneidensis (strain ATCC 700550 / JCM 31522 / CIP 106686 / LMG 19005 / NCIMB 14063 / MR-1): ubiG (Q8EEG9)
- Shewanella pealeana (strain ATCC 700345 / ANG-SQ1): ubiG (A8H499)
- Shewanella putrefaciens (strain CN-32 / ATCC BAA-453): ubiG (A4Y759)
- Shewanella sp. (strain ANA-3): ubiG (A0KWN3)
- Shewanella sp. (strain MR-4): ubiG (Q0HIX5)
- Shewanella sp. (strain MR-7): ubiG (Q0HV07)
- Shewanella sp. (strain W3-18-1): ubiG (A1RJD1)
- Shigella boydii serotype 18 (strain CDC 3083-94 / BS512): ubiG (B2TW20)
- Shigella boydii serotype 4 (strain Sb227): ubiG (Q31Z65)
- Shigella dysenteriae serotype 1 (strain Sd197): ubiG (Q32DV8)
- Shigella flexneri: ubiG (Q820C5)
- Shigella flexneri serotype 5b (strain 8401): ubiG (Q0T2P9)
- Shigella sonnei (strain Ss046): ubiG (Q3YZX6)
- Sinorhizobium fredii (strain NBRC 101917 / NGR234): ubiG (C3MHQ9)
- Sinorhizobium medicae (strain WSM419) (Ensifer medicae): ubiG (A6UCF6)
- Sodalis glossinidius (strain morsitans): ubiG (Q2NSL7)
- Stutzerimonas stutzeri (strain A1501) (Pseudomonas stutzeri): ubiG (A4VLX7)
- Thiobacillus denitrificans (strain ATCC 25259 / T1): ubiG (Q3SK91)
- Vibrio atlanticus (strain LGP32) (Vibrio splendidus (strain Mel32)): ubiG (B7VGS0)
- Vibrio campbellii (strain ATCC BAA-1116): ubiG (A7MU79)
- Vibrio cholerae serotype O1 (strain ATCC 39315 / El Tor Inaba N16961): ubiG (Q9KSJ9)
- Vibrio cholerae serotype O1 (strain ATCC 39541 / Classical Ogawa 395 / O395): ubiG (A5F1U0)
- Vibrio cholerae serotype O1 (strain M66-2): ubiG (C3LLV3)
- Vibrio parahaemolyticus serotype O3:K6 (strain RIMD 2210633): ubiG (Q87ND5)
- Vibrio vulnificus (strain CMCP6): ubiG (Q8D8E0)
- Vibrio vulnificus (strain YJ016): ubiG (Q7MM27)
- Xanthomonas campestris pv. campestris (strain 8004): ubiG (Q4UVL4)
- Xanthomonas campestris pv. campestris (strain ATCC 33913 / DSM 3586 / NCPPB 528 / LMG 568 / P 25): ubiG (Q8P8H2)
- Xanthomonas campestris pv. campestris (strain B100): ubiG (B0RS27)
- Xanthomonas citri pv. citri (strain 306): ubiG (Q8PK00)
- Xanthomonas euvesicatoria pv. vesicatoria (strain 85-10) (Xanthomonas campestris pv. vesicatoria): ubiG (Q3BSF8)
- Xanthomonas oryzae pv. oryzae (strain KACC10331 / KXO85): ubiG (Q5GZB5)
- Xanthomonas oryzae pv. oryzae (strain MAFF 311018): ubiG (Q2P2C4)
- Xanthomonas oryzae pv. oryzae (strain PXO99A): ubiG (B2SHS9)
- Xylella fastidiosa (strain 9a5c): ubiG (Q9PAM5)
- Xylella fastidiosa (strain M12): ubiG (B0U3W1)
- Xylella fastidiosa (strain M23): ubiG (B2I705)
- Xylella fastidiosa (strain Temecula1 / ATCC 700964): ubiG (Q87BG5)
- Yersinia enterocolitica serotype O:8 / biotype 1B (strain NCTC 13174 / 8081): ubiG (A1JLA0)
- Yersinia pestis: ubiG (Q8ZGR6)
- Yersinia pestis (strain Pestoides F): ubiG (A4TNI8)
- Yersinia pestis bv. Antiqua (strain Angola): ubiG (A9R284)
- Yersinia pestis bv. Antiqua (strain Antiqua): ubiG (Q1C9H5)
- Yersinia pestis bv. Antiqua (strain Nepal516): ubiG (Q1CFZ1)
- Yersinia pseudotuberculosis serotype I (strain IP32953): ubiG (Q66CZ4)
- Yersinia pseudotuberculosis serotype IB (strain PB1/+): ubiG (B2K9A4)
- Yersinia pseudotuberculosis serotype O:1b (strain IP 31758): ubiG (A7FKF4)
- Yersinia pseudotuberculosis serotype O:3 (strain YPIII): ubiG (B1JS96)

This is EC 2.1.1.64, 3-demethylubiquinol 3-O-methyltransferase.
Other names: 2-octaprenyl-3-methyl-5-hydroxy-6-methoxy-1,4-benzoquinone methyltransferase; 3-demethylubiquinone-9 3-methyltransferase; 5-demethylubiquinone-9 methyltransferase
Class: Transferases (EC 2.-.-.-) > Transferring one-carbon groups (EC 2.1.-.-) > Methyltransferases (EC 2.1.1.-)
Comments:
- This enzyme is involved in ubiquinone biosynthesis.
- Ubiquinones from different organisms have a different number of prenyl units (for example, ubiquinone-6 in Saccharomyces, ubiquinone-9 in rat and ubiquinone-10 in human), and thus the natural substrate for the enzymes from different organisms has a different number of prenyl units.
- However, the enzyme usually shows a low degree of specificity regarding the number of prenyl units.
- For example, the human COQ3 enzyme can restore biosynthesis of ubiquinone-6 in coq3 deletion mutants of yeast.
- The enzymes from yeast, Escherichia coli and rat also catalyze the methylation of 3,4-dihydroxy-5-all-trans-polyprenylbenzoate (a reaction that is classified as EC 2.1.1.114).
